# serine incorporator 3
KEGG ortholog K25661
Symbol: SERINC3

[Pathways]
- Viral life cycle - HIV-1 (map03250)

[Functional classification]
- KEGG Orthology (KO) > Brite Hierarchies > Protein families: genetic information processing > Membrane trafficking
- Membrane trafficking > Endosome - Golgi transport > Others > Others

[Genes in model organisms]
- Homo sapiens (human): SERINC3
- Mus musculus (house mouse): Serinc3
- Rattus norvegicus (rat): Serinc3
- Danio rerio (zebrafish): serinc3

[Cross-references]
- TC: 9.A.29.3

[References]
- Usami Y et al. SERINC3 and SERINC5 restrict HIV-1 infectivity and are counteracted by Nef. Nature 526:218-23 (2015) PMID:26416733
